RHEA:40359: 1-octadecanoyl-2-(4Z,7Z,10Z,13Z,16Z,19Z-docosahexaenoyl)-sn-glycerol + ATP = 1-octadecanoyl-2-(4Z,7Z,10Z,13Z,16Z,19Z-docosahexaenoyl)-sn-glycero-3-phosphate + ADP + H(+)

Left side:
- 1-octadecanoyl-2-(4Z,7Z,10Z,13Z,16Z,19Z-docosahexaenoyl)-sn-glycerol [1-stearoyl-2-(4Z,7Z,10Z,13Z,16Z,19Z)-docosahexaenoyl-sn-glycerol]: CHEBI:77129; formula C43H72O5, charge 0; SMILES CC/C=C\C/C=C\C/C=C\C/C=C\C/C=C\C/C=C\CCC(=O)O[C@@H](CO)COC(=O)CCCCCCCCCCCCCCCCC
- ATP [ATP(4−)]: CHEBI:30616; formula C10H12N5O13P3, charge -4; SMILES Nc1ncnc2c1ncn2[C@@H]1O[C@H](COP(=O)([O-])OP(=O)([O-])OP(=O)([O-])[O-])[C@@H](O)[C@H]1O
Right side:
- 1-octadecanoyl-2-(4Z,7Z,10Z,13Z,16Z,19Z-docosahexaenoyl)-sn-glycero-3-phosphate [1-stearoyl-2-(4Z,7Z,10Z,13Z,16Z,19Z)-docosahexaenoyl-sn-glycero-3-phosphate(2−)]: CHEBI:77130; formula C43H71O8P, charge -2; SMILES CC/C=C\C/C=C\C/C=C\C/C=C\C/C=C\C/C=C\CCC(=O)O[C@H](COC(=O)CCCCCCCCCCCCCCCCC)COP(=O)([O-])[O-]
- ADP [ADP(3−)]: CHEBI:456216; formula C10H12N5O10P2, charge -3; SMILES Nc1ncnc2c1ncn2[C@@H]1O[C@H](COP(=O)([O-])OP(=O)([O-])[O-])[C@@H](O)[C@H]1O
- H(+) [hydron]: CHEBI:15378; formula H, charge 1; SMILES [H+]
Reaction SMILES (left to right): CC/C=C\C/C=C\C/C=C\C/C=C\C/C=C\C/C=C\CCC(=O)O[C@@H](CO)COC(=O)CCCCCCCCCCCCCCCCC.NC1=NC=NC2=C1N=CN2[C@@H]1O[C@H](COP(=O)([O-])OP(=O)([O-])OP(=O)([O-])[O-])[C@@H](O)[C@H]1O>>CC/C=C\C/C=C\C/C=C\C/C=C\C/C=C\C/C=C\CCC(=O)O[C@H](COC(=O)CCCCCCCCCCCCCCCCC)COP(=O)([O-])[O-].NC1=NC=NC2=C1N=CN2[C@@H]1O[C@H](COP(=O)([O-])OP(=O)([O-])[O-])[C@@H](O)[C@H]1O.[H+]
Status: approved, chemically balanced.
Gene Ontology function: GO:0004143 ATP-dependent diacylglycerol kinase activity
Specific form of: a 1,2-diacyl-sn-glycerol + ATP = a 1,2-diacyl-sn-glycero-3-phosphate + ADP + H(+) (RHEA:10272)

Enzymes curated in Swiss-Prot (3 proteins, 3 organisms):
- Homo sapiens (Human): DGKZ, Diacylglycerol kinase zeta (Q13574; physiological direction left-to-right; experimental; PMID:22108654)
- Mus musculus (Mouse): Dgkz, Diacylglycerol kinase zeta (Q80UP3; physiological direction left-to-right; by similarity)
- Rattus norvegicus (Rat): Dgkz, Diacylglycerol kinase zeta (O08560; physiological direction left-to-right; by similarity)

Literature: PMID:22108654
